C1x-C8x:*-*:C1y+C5x-C8y+C8y; C1y-C8y:*-*:C1x+C6a+N1x-C8x+C6a+N4x
KEGG reaction class RC00051 (atom-type changes at the reaction centre, the different atoms and the matched atoms)

Substrate-product pairs:
* Orotate / (S)-Dihydroorotate

Reactions:
* (S)-Dihydroorotate + NADP+ <=> Orotate + NADPH + H+ (R01866)
* (S)-Dihydroorotate + Fumarate <=> Orotate + Succinate (R01867)
* (S)-Dihydroorotate + Quinone <=> Orotate + Hydroquinone (R01868)
* (S)-Dihydroorotate + NAD+ <=> Orotate + H+ + NADH (R01869)

Pathways:
* Pyrimidine metabolism (rn00240)
* Metabolic pathways (rn01100)
* Biosynthesis of cofactors (rn01240)

Orthologs:
* dihydroorotate dehydrogenase (fumarate) [EC:1.3.98.1] (K00226)
* dihydroorotate dehydrogenase [EC:1.3.5.2] (K00254)
* dihydroorotate dehydrogenase electron transfer subunit (K02823)
* dihydroorotate dehydrogenase (NAD+) catalytic subunit [EC:1.3.1.14] (K17828)
